Organism: Helicobacter acinonychis (strain Sheeba)

Member: Fructose-1,6-bisphosphatase class 1, gene fbp (Hac_1780), UniProt Q17V54, EC 3.1.3.11
  beta-D-fructose 1,6-bisphosphate + H2O = beta-D-fructose 6-phosphate + phosphate [RHEA:11064]
  Cofactors: Mg(2+)
  Location: Cytoplasm
  Evidence for the pathway: by sequence model
Member: Glucose-6-phosphate isomerase, gene pgi (Hac_1346), UniProt Q17W92, EC 5.3.1.9
  alpha-D-glucose 6-phosphate = beta-D-fructose 6-phosphate [RHEA:11816]
  Location: Cytoplasm
  Function: Catalyzes the reversible isomerization of glucose-6-phosphate to fructose-6-phosphate.
  Evidence for the pathway: by sequence model
Member: Triosephosphate isomerase, gene tpiA (Hac_0379), UniProt Q17YR0, EC 5.3.1.1
  D-glyceraldehyde 3-phosphate = dihydroxyacetone phosphate [RHEA:18585]
  Location: Cytoplasm
  Evidence for the pathway: by sequence model

Pathway: gluconeogenesis (carbohydrate biosynthesis) in Helicobacter acinonychis (strain Sheeba).
